Pathway figure: Hypoxia Induced by Cobalt Chloride Triggers Autophagic Apoptosis of Human and Mouse Drug-Resistant Glioblastoma Cells through Targeting the PI3K-AKT-mTOR Signaling Pathway
Paper: Hypoxia Induced by Cobalt Chloride Triggers Autophagic Apoptosis of Human and Mouse Drug-Resistant Glioblastoma Cells through Targeting the PI3K-AKT-mTOR Signaling Pathway. Yuan-Wen Lee, et al. Oxid Med Cell Longev. 2021;2021:5558618. PMC8177987, F8
Candidate Homo sapiens genes, from OCR of the figure and alias matching: PIK3CA, PIK3CB, PIK3CD, PIK3CG, PIK3R3, PIK3R4, PIK3R5, PIK3R6, PIK3R1, PIK3R2, AKT1, AKT2, AKT3, MTOR

Caption: Proposed signal-transducing pathways of hypoxia-induced autophagy and subsequently apoptotic killing of human drug-resistant glioblastoma cells. Treatment of human TMZ-resistant glioblastoma cells with CoCl2 induces hypoxic insults by suppressing phosphoinositide 3-kinase- (PI3K-) involved signal-transducing phosphorylations of AKT and mammalian target of rapamycin (mTOR). Consequently, long-period administration of CoCl2 induced cascade activation of caspases-3 and -6, DNA breakage, and apoptotic insults to human drug-resistant glioblastoma cells.
